Sodium Chloride (part 10 of 12)
Homo sapiens, Comparative Toxicogenomics Database, MeSH D012965

- [Sodium Chloride co-treated with pyrogallol 1,3-dimethyl ether] results in decreased expression of and affects the localization of RTCB protein (PMID 38598786)
- [Sodium Chloride co-treated with Furaldehyde] results in decreased expression of and affects the localization of RTN4 protein (PMID 38598786)
- [Sodium Chloride co-treated with pyrogallol 1,3-dimethyl ether] results in increased expression of and affects the localization of RTN4 protein (PMID 38598786)
- [Sodium Chloride co-treated with Furaldehyde] results in increased expression of and affects the localization of RUVBL1 protein (PMID 38598786)
- [Sodium Chloride co-treated with pyrogallol 1,3-dimethyl ether] results in decreased expression of and affects the localization of RUVBL1 protein (PMID 38598786)
- [Sodium Chloride co-treated with Furaldehyde] results in increased expression of and affects the localization of RUVBL2 protein (PMID 38598786)
- [Sodium Chloride co-treated with pyrogallol 1,3-dimethyl ether] results in decreased expression of and affects the localization of RUVBL2 protein (PMID 38598786)
- [Sodium Chloride co-treated with pyrogallol 1,3-dimethyl ether] results in increased expression of and affects the localization of S100A10 protein (PMID 38598786)
- [Sodium Chloride co-treated with Furaldehyde] results in decreased expression of and affects the localization of S100A11 protein (PMID 38598786)
- [Sodium Chloride co-treated with pyrogallol 1,3-dimethyl ether] results in increased expression of and affects the localization of S100A11 protein (PMID 38598786)
- [Sodium Chloride co-treated with Furaldehyde] results in decreased expression of and affects the localization of S100A13 protein (PMID 38598786)
- [Sodium Chloride co-treated with Furaldehyde] results in increased expression of S100A13 protein (PMID 38598786)
- [Sodium Chloride co-treated with pyrogallol 1,3-dimethyl ether] results in decreased expression of S100A13 protein (PMID 38598786)
- [Sodium Chloride co-treated with pyrogallol 1,3-dimethyl ether] results in increased expression of and affects the localization of S100A13 protein (PMID 38598786)
- [Sodium Chloride co-treated with Furaldehyde] results in decreased expression of and affects the localization of S100A14 protein (PMID 38598786)
- [Sodium Chloride co-treated with Furaldehyde] results in decreased expression of and affects the localization of S100A16 protein (PMID 38598786)
- [Sodium Chloride co-treated with Furaldehyde] results in increased expression of S100A6 protein (PMID 38598786)
- [Sodium Chloride co-treated with pyrogallol 1,3-dimethyl ether] results in decreased expression of and affects the localization of S100A6 protein (PMID 38598786)
- [Sodium Chloride co-treated with pyrogallol 1,3-dimethyl ether] results in decreased expression of S100A6 protein (PMID 38598786)
- [Sodium Chloride co-treated with Furaldehyde] results in increased expression of and affects the localization of S100A9 protein (PMID 38598786)
- [Sodium Chloride co-treated with pyrogallol 1,3-dimethyl ether] results in decreased expression of and affects the localization of S100A9 protein (PMID 38598786)
- [Sodium Chloride co-treated with Furaldehyde] results in decreased expression of and affects the localization of S100P protein (PMID 38598786)
- [Sodium Chloride co-treated with pyrogallol 1,3-dimethyl ether] results in decreased expression of and affects the localization of S100P protein (PMID 38598786)
- [Sodium Chloride co-treated with Furaldehyde] results in increased expression of and affects the localization of SAE1 protein (PMID 38598786)
- [Sodium Chloride co-treated with Furaldehyde] results in decreased expression of SAMD9 protein (PMID 38598786)
- [Sodium Chloride co-treated with Furaldehyde] results in increased expression of and affects the localization of SAMD9 protein (PMID 38598786)
- [Sodium Chloride co-treated with pyrogallol 1,3-dimethyl ether] results in decreased expression of and affects the localization of SAMD9 protein (PMID 38598786)
- [Sodium Chloride co-treated with pyrogallol 1,3-dimethyl ether] results in increased expression of SAMD9 protein (PMID 38598786)
- [Sodium Chloride co-treated with Furaldehyde] results in decreased expression of and affects the localization of SARNP protein (PMID 38598786)
- [Sodium Chloride co-treated with Furaldehyde] results in increased expression of SARNP protein (PMID 38598786)
- [Sodium Chloride co-treated with pyrogallol 1,3-dimethyl ether] results in decreased expression of SARNP protein (PMID 38598786)
- [Sodium Chloride co-treated with pyrogallol 1,3-dimethyl ether] results in increased expression of and affects the localization of SARNP protein (PMID 38598786)
- [Sodium Chloride co-treated with Furaldehyde] results in decreased expression of SBDS protein (PMID 38598786)
- [Sodium Chloride co-treated with Furaldehyde] results in increased expression of and affects the localization of SBDS protein (PMID 38598786)
- [Sodium Chloride co-treated with pyrogallol 1,3-dimethyl ether] results in decreased expression of and affects the localization of SBDS protein (PMID 38598786)
- [Sodium Chloride co-treated with Furaldehyde] results in increased expression of SBSN protein (PMID 38598786)
- [Sodium Chloride co-treated with pyrogallol 1,3-dimethyl ether] results in decreased expression of SBSN protein (PMID 38598786)
- [Sodium Chloride co-treated with Furaldehyde] results in decreased expression of SCEL protein (PMID 38598786)
- [Sodium Chloride co-treated with Furaldehyde] results in increased expression of and affects the localization of SCEL protein (PMID 38598786)
- [Sodium Chloride co-treated with pyrogallol 1,3-dimethyl ether] results in decreased expression of and affects the localization of SCEL protein (PMID 38598786)
- [Sodium Chloride co-treated with Furaldehyde] results in decreased expression of SCP2 protein (PMID 38598786)
- [Sodium Chloride co-treated with Furaldehyde] results in increased expression of and affects the localization of SCP2 protein (PMID 38598786)
- [Sodium Chloride co-treated with Furaldehyde] results in decreased expression of and affects the localization of SCRIB protein (PMID 38598786)
- [Sodium Chloride co-treated with pyrogallol 1,3-dimethyl ether] results in increased expression of and affects the localization of SCRIB protein (PMID 38598786)
- [Sodium Chloride co-treated with Furaldehyde] results in decreased expression of and affects the localization of SDC1 protein (PMID 38598786)
- [Sodium Chloride co-treated with Furaldehyde] results in increased expression of SDC1 protein (PMID 38598786)
- [Sodium Chloride co-treated with pyrogallol 1,3-dimethyl ether] results in increased expression of and affects the localization of SDC1 protein (PMID 38598786)
- [Sodium Chloride co-treated with Furaldehyde] results in increased expression of and affects the localization of SDHA protein (PMID 38598786)
- [Sodium Chloride co-treated with pyrogallol 1,3-dimethyl ether] results in increased expression of SDHA protein (PMID 38598786)
- [Sodium Chloride co-treated with Furaldehyde] results in decreased expression of SDHB protein (PMID 38598786)
- [Sodium Chloride co-treated with pyrogallol 1,3-dimethyl ether] results in increased expression of SDHB protein (PMID 38598786)
- [Sodium Chloride co-treated with Furaldehyde] results in decreased expression of SEC16A protein (PMID 38598786)
- [Sodium Chloride co-treated with Furaldehyde] results in increased expression of and affects the localization of SEC16A protein (PMID 38598786)
- [Sodium Chloride co-treated with pyrogallol 1,3-dimethyl ether] results in decreased expression of and affects the localization of SEC16A protein (PMID 38598786)
- [Sodium Chloride co-treated with pyrogallol 1,3-dimethyl ether] results in increased expression of SEC16A protein (PMID 38598786)
- [Sodium Chloride co-treated with Furaldehyde] results in decreased expression of and affects the localization of SEC23A protein (PMID 38598786)
- [Sodium Chloride co-treated with Furaldehyde] results in decreased expression of SEC23A protein (PMID 38598786)
- [Sodium Chloride co-treated with Furaldehyde] results in decreased expression of and affects the localization of SEC23B protein (PMID 38598786)
- [Sodium Chloride co-treated with pyrogallol 1,3-dimethyl ether] results in increased expression of and affects the localization of SEC23B protein (PMID 38598786)
- [Sodium Chloride co-treated with Furaldehyde] results in decreased expression of and affects the localization of SEC23IP protein (PMID 38598786)
- [Sodium Chloride co-treated with pyrogallol 1,3-dimethyl ether] results in increased expression of and affects the localization of SEC23IP protein (PMID 38598786)
- [Sodium Chloride co-treated with Furaldehyde] results in decreased expression of and affects the localization of SEC24B protein (PMID 38598786)
- [Sodium Chloride co-treated with pyrogallol 1,3-dimethyl ether] results in increased expression of and affects the localization of SEC24B protein (PMID 38598786)
- [Sodium Chloride co-treated with Furaldehyde] results in decreased expression of and affects the localization of SEC24C protein (PMID 38598786)
- [Sodium Chloride co-treated with pyrogallol 1,3-dimethyl ether] results in decreased expression of SEC24C protein (PMID 38598786)
- [Sodium Chloride co-treated with pyrogallol 1,3-dimethyl ether] results in increased expression of and affects the localization of SEC24C protein (PMID 38598786)
- [Sodium Chloride co-treated with Furaldehyde] results in decreased expression of and affects the localization of SEC61A1 protein (PMID 38598786)
- [Sodium Chloride co-treated with pyrogallol 1,3-dimethyl ether] results in increased expression of and affects the localization of SEC61A1 protein (PMID 38598786)
- [Sodium Chloride co-treated with pyrogallol 1,3-dimethyl ether] results in increased expression of and affects the localization of SEC61B protein (PMID 38598786)
- [Sodium Chloride co-treated with Furaldehyde] results in decreased expression of and affects the localization of SEPTIN11 protein (PMID 38598786)
- [Sodium Chloride co-treated with Furaldehyde] results in increased expression of SEPTIN11 protein (PMID 38598786)
- [Sodium Chloride co-treated with pyrogallol 1,3-dimethyl ether] results in decreased expression of SEPTIN11 protein (PMID 38598786)
- [Sodium Chloride co-treated with pyrogallol 1,3-dimethyl ether] results in increased expression of and affects the localization of SEPTIN11 protein (PMID 38598786)
- [Sodium Chloride co-treated with Furaldehyde] results in decreased expression of and affects the localization of SEPTIN2 protein (PMID 38598786)
- [Sodium Chloride co-treated with pyrogallol 1,3-dimethyl ether] results in increased expression of and affects the localization of SEPTIN2 protein (PMID 38598786)
- [Sodium Chloride co-treated with pyrogallol 1,3-dimethyl ether] results in increased expression of and affects the localization of SEPTIN9 protein (PMID 38598786)
- [Sodium Chloride co-treated with Furaldehyde] results in increased expression of and affects the localization of SERBP1 protein (PMID 38598786)
- [Sodium Chloride co-treated with Furaldehyde] results in increased expression of SERBP1 protein (PMID 38598786)
- [Sodium Chloride co-treated with pyrogallol 1,3-dimethyl ether] results in decreased expression of SERBP1 protein (PMID 38598786)
- [Sodium Chloride co-treated with pyrogallol 1,3-dimethyl ether] results in increased expression of and affects the localization of SERBP1 protein (PMID 38598786)
- [Sodium Chloride co-treated with Furaldehyde] results in increased expression of and affects the localization of SERPINB1 protein (PMID 38598786)
- [Sodium Chloride co-treated with Furaldehyde] results in increased expression of SERPINB1 protein (PMID 38598786)
- [Sodium Chloride co-treated with pyrogallol 1,3-dimethyl ether] results in decreased expression of and affects the localization of SERPINB1 protein (PMID 38598786)
- [Sodium Chloride co-treated with pyrogallol 1,3-dimethyl ether] results in decreased expression of SERPINB1 protein (PMID 38598786)
- [Sodium Chloride co-treated with Furaldehyde] results in increased expression of and affects the localization of SERPINB13 protein (PMID 38598786)
- [Sodium Chloride co-treated with Furaldehyde] results in increased expression of SERPINB13 protein (PMID 38598786)
- [Sodium Chloride co-treated with pyrogallol 1,3-dimethyl ether] results in decreased expression of SERPINB13 protein (PMID 38598786)
- [Sodium Chloride co-treated with Furaldehyde] results in decreased expression of and affects the localization of SERPINB2 protein (PMID 38598786)
- [Sodium Chloride co-treated with Furaldehyde] results in increased expression of SERPINB2 protein (PMID 38598786)
- [Sodium Chloride co-treated with pyrogallol 1,3-dimethyl ether] results in decreased expression of SERPINB2 protein (PMID 38598786)
- [Sodium Chloride co-treated with pyrogallol 1,3-dimethyl ether] results in increased expression of and affects the localization of SERPINB2 protein (PMID 38598786)
- [Sodium Chloride co-treated with Furaldehyde] results in increased expression of and affects the localization of SERPINB3 protein (PMID 38598786)
- [Sodium Chloride co-treated with Furaldehyde] results in increased expression of SERPINB3 protein (PMID 38598786)
- [Sodium Chloride co-treated with pyrogallol 1,3-dimethyl ether] results in decreased expression of SERPINB3 protein (PMID 38598786)
- [Sodium Chloride co-treated with Furaldehyde] results in increased expression of and affects the localization of SERPINB5 protein (PMID 38598786)
- [Sodium Chloride co-treated with pyrogallol 1,3-dimethyl ether] results in decreased expression of and affects the localization of SERPINB5 protein (PMID 38598786)
- [Sodium Chloride co-treated with pyrogallol 1,3-dimethyl ether] results in decreased expression of SERPINB5 protein (PMID 38598786)
- [Sodium Chloride co-treated with Furaldehyde] results in increased expression of and affects the localization of SERPINB6 protein (PMID 38598786)
- [Sodium Chloride co-treated with pyrogallol 1,3-dimethyl ether] results in decreased expression of SERPINB6 protein (PMID 38598786)
- [Sodium Chloride co-treated with Furaldehyde] results in increased expression of and affects the localization of SERPINE1 protein (PMID 38598786)
- [Sodium Chloride co-treated with Furaldehyde] results in increased expression of SERPINE1 protein (PMID 38598786)
- [Sodium Chloride co-treated with Furaldehyde] results in increased expression of SERPINH1 protein (PMID 38598786)
- [Sodium Chloride co-treated with pyrogallol 1,3-dimethyl ether] results in decreased expression of SERPINH1 protein (PMID 38598786)
- [Sodium Chloride co-treated with Furaldehyde] results in increased expression of SET protein (PMID 38598786)
- [Sodium Chloride co-treated with pyrogallol 1,3-dimethyl ether] results in decreased expression of SET protein (PMID 38598786)
- [Sodium Chloride co-treated with Furaldehyde] results in decreased expression of and affects the localization of SF1 protein (PMID 38598786)
- [Sodium Chloride co-treated with pyrogallol 1,3-dimethyl ether] results in decreased expression of SF1 protein (PMID 38598786)
- [Sodium Chloride co-treated with pyrogallol 1,3-dimethyl ether] results in increased expression of and affects the localization of SF1 protein (PMID 38598786)
- [Sodium Chloride co-treated with pyrogallol 1,3-dimethyl ether] results in decreased expression of SF3A1 protein (PMID 38598786)
- [Sodium Chloride co-treated with pyrogallol 1,3-dimethyl ether] results in increased expression of and affects the localization of SF3A1 protein (PMID 38598786)
- [Sodium Chloride co-treated with pyrogallol 1,3-dimethyl ether] results in increased expression of and affects the localization of SF3B1 protein (PMID 38598786)
- [Sodium Chloride co-treated with Furaldehyde] results in decreased expression of and affects the localization of SF3B2 protein (PMID 38598786)
- [Sodium Chloride co-treated with pyrogallol 1,3-dimethyl ether] results in increased expression of and affects the localization of SF3B2 protein (PMID 38598786)
- [Sodium Chloride co-treated with Furaldehyde] results in increased expression of and affects the localization of SFN protein (PMID 38598786)
- [Sodium Chloride co-treated with Furaldehyde] results in increased expression of SFN protein (PMID 38598786)
- [Sodium Chloride co-treated with pyrogallol 1,3-dimethyl ether] results in decreased expression of and affects the localization of SFN protein (PMID 38598786)
- [Sodium Chloride co-treated with pyrogallol 1,3-dimethyl ether] results in decreased expression of SFN protein (PMID 38598786)
- [Sodium Chloride co-treated with Furaldehyde] results in decreased expression of and affects the localization of SFPQ protein (PMID 38598786)
- [Sodium Chloride co-treated with Furaldehyde] results in increased expression of SFPQ protein (PMID 38598786)
- [Sodium Chloride co-treated with pyrogallol 1,3-dimethyl ether] results in decreased expression of SFPQ protein (PMID 38598786)
- [Sodium Chloride co-treated with pyrogallol 1,3-dimethyl ether] results in increased expression of and affects the localization of SFPQ protein (PMID 38598786)
- [Sodium Chloride co-treated with Furaldehyde] results in decreased expression of and affects the localization of SGTA protein (PMID 38598786)
- [Sodium Chloride co-treated with pyrogallol 1,3-dimethyl ether] results in decreased expression of SGTA protein (PMID 38598786)
- [Sodium Chloride co-treated with pyrogallol 1,3-dimethyl ether] results in increased expression of and affects the localization of SGTA protein (PMID 38598786)
- [Sodium Chloride co-treated with Furaldehyde] results in decreased expression of SH3GL1 protein (PMID 38598786)
- [Sodium Chloride co-treated with Furaldehyde] results in decreased expression of SH3GLB2 protein (PMID 38598786)
- [Sodium Chloride co-treated with pyrogallol 1,3-dimethyl ether] results in increased expression of and affects the localization of SH3GLB2 protein (PMID 38598786)
- [Sodium Chloride co-treated with Furaldehyde] results in increased expression of and affects the localization of SHMT2 protein (PMID 38598786)
- puerarin inhibits the reaction [Sodium Chloride results in decreased expression of SIRT1 protein] (PMID 37865300)
- SIRT1 protein promotes the reaction [puerarin inhibits the reaction [Sodium Chloride results in decreased activity of SOD1 protein]] (PMID 37865300)
- SIRT1 protein promotes the reaction [puerarin inhibits the reaction [Sodium Chloride results in decreased expression of TJP1 protein]] (PMID 37865300)
- SIRT1 protein promotes the reaction [puerarin inhibits the reaction [Sodium Chloride results in increased expression of TNF protein]] (PMID 37865300)
- [Sodium Chloride co-treated with Furaldehyde] results in decreased expression of and affects the localization of SLC16A1 protein (PMID 38598786)
- [Sodium Chloride co-treated with pyrogallol 1,3-dimethyl ether] results in increased expression of and affects the localization of SLC16A1 protein (PMID 38598786)
- [Sodium Chloride co-treated with Furaldehyde] results in decreased expression of and affects the localization of SLC16A3 protein (PMID 38598786)
- [Sodium Chloride co-treated with pyrogallol 1,3-dimethyl ether] results in decreased expression of SLC16A3 protein (PMID 38598786)
- [Sodium Chloride co-treated with pyrogallol 1,3-dimethyl ether] results in increased expression of and affects the localization of SLC16A3 protein (PMID 38598786)
- [Sodium Chloride co-treated with Furaldehyde] results in decreased expression of and affects the localization of SLC1A5 protein (PMID 38598786)
- [Sodium Chloride co-treated with pyrogallol 1,3-dimethyl ether] results in increased expression of and affects the localization of SLC1A5 protein (PMID 38598786)
- [Sodium Chloride co-treated with Furaldehyde] results in increased expression of and affects the localization of SLC25A1 protein (PMID 38598786)
- [Sodium Chloride co-treated with Furaldehyde] results in increased expression of and affects the localization of SLC25A24 protein (PMID 38598786)
- [Sodium Chloride co-treated with Furaldehyde] results in increased expression of and affects the localization of SLC25A3 protein (PMID 38598786)
- [Sodium Chloride co-treated with Furaldehyde] results in decreased expression of and affects the localization of SLC2A1 protein (PMID 38598786)
- [Sodium Chloride co-treated with pyrogallol 1,3-dimethyl ether] results in increased expression of and affects the localization of SLC2A1 protein (PMID 38598786)
- [Sodium Chloride co-treated with Furaldehyde] results in decreased expression of and affects the localization of SLC3A2 protein (PMID 38598786)
- [Sodium Chloride co-treated with Furaldehyde] results in increased expression of SLC3A2 protein (PMID 38598786)
- [Sodium Chloride co-treated with pyrogallol 1,3-dimethyl ether] results in decreased expression of SLC3A2 protein (PMID 38598786)
- [Sodium Chloride co-treated with pyrogallol 1,3-dimethyl ether] results in increased expression of and affects the localization of SLC3A2 protein (PMID 38598786)
- [Sodium Chloride co-treated with Furaldehyde] results in decreased expression of and affects the localization of SLC44A1 protein (PMID 38598786)
- [Sodium Chloride co-treated with pyrogallol 1,3-dimethyl ether] results in increased expression of and affects the localization of SLC44A1 protein (PMID 38598786)
- [Sodium Chloride co-treated with Furaldehyde] results in decreased expression of and affects the localization of SLC44A2 protein (PMID 38598786)
- [Sodium Chloride co-treated with Furaldehyde] results in increased expression of SLC44A2 protein (PMID 38598786)
- [Sodium Chloride co-treated with pyrogallol 1,3-dimethyl ether] results in increased expression of and affects the localization of SLC44A2 protein (PMID 38598786)
- myxothiazol inhibits the reaction [Sodium Chloride results in increased expression of SLC6A12 mRNA] (PMID 16303854)
- Rotenone inhibits the reaction [Sodium Chloride results in increased expression of SLC6A12 mRNA] (PMID 16303854)
- [Sodium Chloride co-treated with Furaldehyde] results in decreased expression of and affects the localization of SLC6A14 protein (PMID 38598786)
- [Sodium Chloride co-treated with Furaldehyde] results in decreased expression of SLC6A14 protein (PMID 38598786)
- [Sodium Chloride co-treated with pyrogallol 1,3-dimethyl ether] results in increased expression of and affects the localization of SLC6A14 protein (PMID 38598786)
- [Sodium Chloride co-treated with Furaldehyde] results in decreased expression of and affects the localization of SLC7A5 protein (PMID 38598786)
- [Sodium Chloride co-treated with Furaldehyde] results in increased expression of SLC7A5 protein (PMID 38598786)
- [Sodium Chloride co-treated with pyrogallol 1,3-dimethyl ether] results in decreased expression of SLC7A5 protein (PMID 38598786)
- [Sodium Chloride co-treated with pyrogallol 1,3-dimethyl ether] results in increased expression of and affects the localization of SLC7A5 protein (PMID 38598786)
- Sodium Chloride promotes the reaction [Ethanol results in increased expression of SLC8A3 protein] (PMID 33516933)
- [Resveratrol results in increased expression of SLC9A1 protein] which results in increased uptake of Sodium Chloride (PMID 21191669)
- [Resveratrol results in increased expression of SLC9A3 protein] which results in increased uptake of Sodium Chloride (PMID 21191669)
- SLC9B2 protein affects the abundance of Sodium Chloride (PMID 18000046)
- [Sodium Chloride co-treated with Furaldehyde] results in decreased expression of SLK protein (PMID 38598786)
- [Sodium Chloride co-treated with Furaldehyde] results in decreased expression of and affects the localization of SNAP23 protein (PMID 38598786)
- [Sodium Chloride co-treated with pyrogallol 1,3-dimethyl ether] results in increased expression of and affects the localization of SNAP23 protein (PMID 38598786)
- [Sodium Chloride co-treated with Furaldehyde] results in decreased expression of and affects the localization of SNAP29 protein (PMID 38598786)
- [Sodium Chloride co-treated with pyrogallol 1,3-dimethyl ether] results in increased expression of and affects the localization of SNAP29 protein (PMID 38598786)
- [Sodium Chloride co-treated with Furaldehyde] results in decreased expression of and affects the localization of SNCG protein (PMID 38598786)
- [Sodium Chloride co-treated with Furaldehyde] results in increased expression of SNCG protein (PMID 38598786)
- [Sodium Chloride co-treated with pyrogallol 1,3-dimethyl ether] results in decreased expression of SNCG protein (PMID 38598786)
- [Sodium Chloride co-treated with pyrogallol 1,3-dimethyl ether] results in increased expression of and affects the localization of SNCG protein (PMID 38598786)
- [Sodium Chloride co-treated with Furaldehyde] results in decreased expression of SND1 protein (PMID 38598786)
- [Sodium Chloride co-treated with Furaldehyde] results in increased expression of and affects the localization of SND1 protein (PMID 38598786)
- [Sodium Chloride co-treated with pyrogallol 1,3-dimethyl ether] results in decreased expression of and affects the localization of SND1 protein (PMID 38598786)
- [Sodium Chloride co-treated with Furaldehyde] results in decreased expression of and affects the localization of SNRPA protein (PMID 38598786)
- [Sodium Chloride co-treated with pyrogallol 1,3-dimethyl ether] results in increased expression of and affects the localization of SNRPA protein (PMID 38598786)
- [Sodium Chloride co-treated with Furaldehyde] results in increased expression of SNRPA1 protein (PMID 38598786)
- [Sodium Chloride co-treated with pyrogallol 1,3-dimethyl ether] results in decreased expression of SNRPA1 protein (PMID 38598786)
- [Sodium Chloride co-treated with Furaldehyde] results in decreased expression of SNX1 protein (PMID 38598786)
- [Sodium Chloride co-treated with Furaldehyde] results in decreased expression of and affects the localization of SNX3 protein (PMID 38598786)
- [Sodium Chloride co-treated with pyrogallol 1,3-dimethyl ether] results in increased expression of and affects the localization of SNX3 protein (PMID 38598786)
- [Sodium Chloride co-treated with Furaldehyde] results in decreased expression of SNX6 protein (PMID 38598786)
- [Sodium Chloride co-treated with Furaldehyde] results in increased expression of and affects the localization of SNX6 protein (PMID 38598786)
- [Sodium Chloride co-treated with pyrogallol 1,3-dimethyl ether] results in decreased expression of and affects the localization of SNX6 protein (PMID 38598786)
- puerarin inhibits the reaction [Sodium Chloride results in decreased activity of SOD1 protein] (PMID 37865300)
- [Sodium Chloride co-treated with pyrogallol 1,3-dimethyl ether] results in increased expression of SOD2 protein (PMID 38598786)
- [Sodium Chloride co-treated with Furaldehyde] results in increased expression of and affects the localization of SPATS2L protein (PMID 38598786)
- [Sodium Chloride co-treated with pyrogallol 1,3-dimethyl ether] results in decreased expression of and affects the localization of SPATS2L protein (PMID 38598786)
- [Sodium Chloride co-treated with pyrogallol 1,3-dimethyl ether] results in decreased expression of SPATS2L protein (PMID 38598786)
- [Sodium Chloride co-treated with Furaldehyde] results in increased expression of SPCS3 protein (PMID 38598786)
- [Sodium Chloride co-treated with pyrogallol 1,3-dimethyl ether] results in decreased expression of SPCS3 protein (PMID 38598786)
- [Sodium Chloride co-treated with Furaldehyde] results in increased expression of SPINK5 protein (PMID 38598786)
- [Sodium Chloride co-treated with Furaldehyde] results in decreased expression of and affects the localization of SPRR1B protein (PMID 38598786)
- [Sodium Chloride co-treated with pyrogallol 1,3-dimethyl ether] results in increased expression of and affects the localization of SPRR1B protein (PMID 38598786)
- [Sodium Chloride co-treated with Furaldehyde] results in decreased expression of and affects the localization of SPRR2D protein (PMID 38598786)
- [Sodium Chloride co-treated with Furaldehyde] results in decreased expression of SPRR2D protein (PMID 38598786)
- [Sodium Chloride co-treated with pyrogallol 1,3-dimethyl ether] results in increased expression of and affects the localization of SPRR2D protein (PMID 38598786)
- [Sodium Chloride co-treated with pyrogallol 1,3-dimethyl ether] results in increased expression of SPRR2D protein (PMID 38598786)
- [Sodium Chloride co-treated with Furaldehyde] results in decreased expression of and affects the localization of SPRR3 protein (PMID 38598786)
- [Sodium Chloride co-treated with Furaldehyde] results in decreased expression of SPRR3 protein (PMID 38598786)
- [Sodium Chloride co-treated with Furaldehyde] results in decreased expression of and affects the localization of SPTAN1 protein (PMID 38598786)
- [Sodium Chloride co-treated with Furaldehyde] results in increased expression of SPTAN1 protein (PMID 38598786)
- [Sodium Chloride co-treated with pyrogallol 1,3-dimethyl ether] results in decreased expression of SPTAN1 protein (PMID 38598786)
- [Sodium Chloride co-treated with Furaldehyde] results in decreased expression of and affects the localization of SPTBN1 protein (PMID 38598786)
- [Sodium Chloride co-treated with pyrogallol 1,3-dimethyl ether] results in increased expression of and affects the localization of SPTBN1 protein (PMID 38598786)
- [Sodium Chloride co-treated with Furaldehyde] results in decreased expression of SPTBN2 protein (PMID 38598786)
